Reaction: ADP-L-glycero-beta-D-manno-heptose + Glucosyl-heptosyl-heptosyl-kdo2-lipidA (glucosediamine) = Heptosyl-glucosyl-heptosyl-heptosyl-kdo2-lipidA (glucosediamine) + ADP
Not balanced or not checked.
Compounds:
- ADP-L-glycero-beta-D-manno-heptose (MNXM1108522; chebi:61506), C17H25N5O16P2, charge -2, SMILES NC1=C2N=CN([C@@H]3O[C@H](COP(=O)([O-])OP(=O)([O-])O[C@@H]4O[C@H]([C@@H](O)CO)[C@@H](O)[C@H](O)[C@@H]4O)[C@@H](O)[C@H]3O)C2=NC=N1
- Glucosyl-heptosyl-heptosyl-kdo2-lipidA (glucosediamine) (MNXM148267; biggM:ghhlipan)
- Heptosyl-glucosyl-heptosyl-heptosyl-kdo2-lipidA (glucosediamine) (MNXM147480; biggM:hghhlipan)
- ADP (MNXM40333; chebi:456216), C10H12N5O10P2, charge -3, SMILES NC1=NC=NC2=C1N=CN2[C@@H]1O[C@H](COP(=O)([O-])OP(=O)([O-])[O-])[C@@H](O)[C@H]1O

The same reaction in each source database:
- BiGG: ADP C10H12N5O10P2 + H+ + Heptosyl-glucosyl-heptosyl-heptosyl-kdo2-lipidA (glucosediamine) = ADP-L-glycero-D-manno-heptose + Glucosyl-heptosyl-heptosyl-kdo2-lipidA (glucosediamine)

Names: Heptosyltransferase (LPS core synthesis) (glucosediamine) (heptosyl-(1->3Hep2)-glucosyl-(1->4Hep1)-heptosyl-(1->3)-heptosyl-(1->5)-kdo2-lipidA)

Source identifiers: BiGG HEPT5N
MetaNetX MNXR100609
